Text mining of the figure suggests these Homo sapiens genes: IL6, PIK3CA, PIK3CG, PIK3R3, PIK3R4, PIK3CB, PIK3CD, PIK3R5, PIK3R6, AKT2, AKT3, AKT1, PDK1, DLAT, DLD, PDHA1, PDHA2, PDHB, PDHX, SETD2, HIF1A

Caption: Metabolic reprogramming supports the inflammatory response induced by D-lactate in bFLS. D-Lactate induces the PI3K/Akt pathway activation and downstream activation of NF-κB and HIF-1. Through this signaling pathway, D-lactate induces the gene expression of IL-6, with the pro-inflammatory cytokine involved in the synovial inflammatory response. HIF-1 activation also increases the expression of the Glut-1 transporter, which increases glucose uptake for use in glycolysis. Glycolysis is also favored by the HIF-1-dependent overexpression of L-LDH, which oxidizes pyruvate to L-lactate. In addition, an increased PDK-1 expression blocks the mitochondrial utilization of pyruvate through the TCA cycle, contributing to the glycolytic fate of glucose. Overexpression of the HIF-1α subunit would favor the accumulation of HIF-1 heterodimers, maintaining glycolytic metabolic reprogramming. IL-6, interleukin 6; Glut-1, solute carrier family 2 (facilitated glucose transporter) member 1; L-LDH, L-lactate dehydrogenase; PDK-1, pyruvate dehydrogenase kinase 1; HIF-1α, hypoxia inducible factor 1 subunit alpha; PDH, pyruvate dehydrogenase; TCA, tricarboxylic acid cycle; PI3K, phosphatidyl inositol 3-kinase; Akt, protein kinase B; NF-κB, nuclear factor kappa B; HIF-1, hypoxia-inducible factor 1.
Paper: Metabolic Reprogramming and Inflammatory Response Induced by D-Lactate in Bovine Fibroblast-Like Synoviocytes Depends on HIF-1 Activity. John Quiroga, et al. Front Vet Sci. 2021;8:625347. PMC8007789, F9
Pathway figure: Metabolic reprogramming supports the inflammatory response induced by D-lactate in bFLS
